# Otud5 (OTU domain containing 5)

Organism: Mus musculus
Source: PhosphoSitePlus regulatory sites

Modified sites with a known effect (3):
- S323 phosphorylation: EDEPIRVsYHRNIHY | domain OTU | function: protein degradation; protein stabilization; molecular association, regulation; ubiquitination; phosphorylation; enzymatic activity, induced | process: cell cycle regulation; cell growth, induced; autophagy, inhibited; transcription, altered; signaling pathway regulation | protein binding: BTRC (disrupted) | note: inhibits ubiquitination and induces stabilization of OTUD5 and BTRCP1 further causing DEPTOR degradation, regulates phosphorylation of mTOR targets, promotes OTUD5-?TrCP1-DEPTOR pathway | PMID 33110214
- S332 phosphorylation: HRNIHYNsVVNPNKA | domain OTU | function: protein degradation; protein stabilization; molecular association, regulation; ubiquitination; phosphorylation; enzymatic activity, induced | process: cell cycle regulation; cell growth, induced; autophagy, inhibited; transcription, altered; signaling pathway regulation | protein binding: BTRC (disrupted) | note: inhibits ubiquitination and induces stabilization of OTUD5 and BTRCP1 further causing DEPTOR degradation, regulates phosphorylation of mTOR targets, promotes OTUD5-?TrCP1-DEPTOR pathway | PMID 33110214
- S503 phosphorylation: AGGDRATsPLVSLYP | function: protein degradation; protein stabilization; molecular association, regulation; ubiquitination; phosphorylation; enzymatic activity, induced | process: cell cycle regulation; cell growth, induced; autophagy, inhibited; transcription, altered; signaling pathway regulation | protein binding: BTRC (disrupted) | note: inhibits ubiquitination and induces stabilization of OTUD5 and BTRCP1 further causing DEPTOR degradation, regulates phosphorylation of mTOR targets, promotes OTUD5-?TrCP1-DEPTOR pathway | PMID 33110214

Protein type: DEUBIQUITINASE; EC 3.4.19.12; Protease; Ubiquitin-specific protease
UniProt: Q3U2S4
